HPRT1 (Homo sapiens): relations recorded in KEGG
These relations were computed from reaction records, so a cited paper may support only one of the underlying steps.

HPRT1 catalyses a step that follows the step catalysed by NAMPT; RBKS.
HPRT1 catalyses a step that precedes the step catalysed by NAMPT; RBKS.